Reaction: Anhydroglycinol <=> Coumestrol
KEGG reaction R07726

Equation:
Anhydroglycinol <=> Coumestrol

Compounds:
  Anhydroglycinol (C10200, C15H10O4)
  Coumestrol (C10205, C15H8O5)

Substrate-product pairs:
  Anhydroglycinol / Coumestrol (RC02039)

Pathways:
  Isoflavonoid biosynthesis (map00943)
  Biosynthesis of secondary metabolites (map01110)

Comment:
  unclear reaction
